Salb-GEM: CoA Biosynthesis
Organism: Streptomyces albus J1074
1 reaction and 1 gene.
The model file names no subsystems; reactions are grouped by the subsystem or pathway that their identifiers have in BiGG, VMH, KEGG or MetaCyc, so a group may be only a fragment of its pathway.

- D-4'-Phosphopantothenate + ATP + L-Cysteine -> N-((R)-4-Phosphopantothenoyl)-L-cysteine + AMP + H+ + Diphosphate in the cytoplasm. (R)-4'-Phosphopantothenate:L-cysteine ligase (EC 6.3.2.5), encoded by XNR_5374. Included by getModelFromHomology